Hsd17b1, hydroxysteroid (17-beta) dehydrogenase 1 (Rattus norvegicus)

Lipid-related gene in the LIPID MAPS Proteome Database (LMP012499). Gene ID 25322. UniProt P51657.

Synonyms: 17BHD1;
Alternate names: estradiol 17-beta-dehydrogenase 1; 17-beta-HSD 1; 17-beta-hydroxysteroid dehydrogenase type 1; Hydroxysteroid dehydrogenase 17 beta, type 1;
Map Location: 10q32.1
EC Number: 1.1.1.62
Summary: catalyzes the conversion between 17 beta-hydroxy- and 17-ketosteroids; plays a role in estradiol biosynthesis [RGD, Feb 2006]
Catalytic Activity: 17-beta-estradiol + NAD(P)(+) = estrone + NAD(P)H
Function: Favors the reduction of estrogens and androgens. Uses preferentially NADH.
Pathway: Steroid biosynthesis; estrogen biosynthesis.
Similarity: Belongs to the short-chain dehydrogenases/reductases (SDR) family
Subcellular Location: Cytoplasm.
Subunit: Homodimer
KEGG pathways: Metabolic pathways; Ovarian steroidogenesis; Steroid hormone biosynthesis
Reactome pathways: Estrogen biosynthesis; Metabolism; Metabolism of lipids and lipoproteins; Metabolism of steroid hormones and vitamin D
GO function: estradiol 17-beta-dehydrogenase activity (IDA); testosterone dehydrogenase (NAD+) activity (IDA)
GO process: bone development (IEP); cellular response to metal ion (IEP); estrogen biosynthetic process (IDA); testosterone biosynthetic process (IDA)
GO component: cytoplasm (IDA); cytosol (IDA); nuclear membrane (IEA)
Domains: 17beta-dehydrogenase; Glucose/ribitol dehydrogenase; NAD(P)-binding domain; Short-chain dehydrogenase/reductase SDR; Short-chain dehydrogenase/reductase, conserved site